A glycan

## Properties
- Mass: 1551.4
- Composition: (Gal)3 (GlcNAc)3 (LFuc)1 (Neu5Ac)1

This glycan is (Gal)3 (GlcNAc)3 (LFuc)1 (Neu5Ac)1.
KEGG glycan G04537

## Cross-references
- CCSD
- GlyTouCan: G08664LZ
- JCGGDB: JCGG-STR011021
